Possible Homo sapiens genes, matched automatically to the figure's text: SRC, MTOR, SMAD3, BAX, APAF1, CASP9, CASP3

Caption: Schematic representation of the reported anticancer mechanisms of AA; key signaling pathways targeted by AA in cancer: Src/FAK/ERK signaling pathway inhibition -> inhibition of angiogenesis, cell proliferation, and migration; PI3K/Akt signaling pathway inhibition -> inhibition of angiogenesis, cell survival, and proliferation; inhibition of MEK/ERK pathway -> inhibits cell proliferation and differentiation; inhibition of TGF-β1/Smad3 signaling pathway -> inhibition of cell survival; inhibition of Wnt/β-catenin signaling pathway -> inhibition of cell proliferation and migration. Created with BioRender.com (accessed on 8 May 2022).
Paper: Recent Advances Regarding the Molecular Mechanisms of Triterpenic Acids: A Review (Part I). Marius Mioc, et al. Int J Mol Sci. 2022 Jul;23(14):7740. PMC9322890, F5
Pathway figure: Recent Advances Regarding the Molecular Mechanisms of Triterpenic Acids: A Review (Part I)
